Reaction: H(+) (MNXM1) [side 1] + ADP (MNXM40333) [side 1] + toyocamycin (MNXM727965) [side 2] + phosphate (MNXM9) [side 1] = ATP (MNXM3) [side 1] + toyocamycin (MNXM727965) [side 1] + H2O (WATER) [side 1]
Mass and charge balanced. Transport between compartments.
Compounds:
- H(+) (MNXM1; mnx:PROTON), H, charge 1, SMILES [H+]
- ADP (MNXM40333; chebi:456216), C10H12N5O10P2, charge -3, SMILES NC1=NC=NC2=C1N=CN2[C@@H]1O[C@H](COP(=O)([O-])OP(=O)([O-])[O-])[C@@H](O)[C@H]1O
- toyocamycin (MNXM727965; chebi:134606), C12H13N5O4, charge 0, SMILES N#CC1=CN([C@@H]2O[C@H](CO)[C@@H](O)[C@H]2O)C2=NC=NC(N)=C12
- phosphate (MNXM9; chebi:43474), HO4P, charge -2, SMILES [H]OP(=O)([O-])[O-]
- ATP (MNXM3; chebi:30616), C10H12N5O13P3, charge -4, SMILES NC1=NC=NC2=C1N=CN2[C@@H]1O[C@H](COP(=O)([O-])OP(=O)([O-])OP(=O)([O-])[O-])[C@@H](O)[C@H]1O
- H2O (WATER; mnx:WATER), H2O, charge 0, SMILES [H]O[H]

The same reaction in each source database:
- ModelSEED: H2O [inside] + ATP [inside] + ahygroscopin-B [inside] = ADP [inside] + Phosphate [inside] + H+ [inside] + ahygroscopin-B [outside]

Names: xenobiotic-transporting ATPase; 3.6.3.44-RXN.ce.metaexp.CPD-13056_CPD-13056; ATP phosphohydrolase (steroid-exporting); ATP phosphohydrolase (xenobiotic-exporting); MDR protein; P-glycoprotein; PDR protein; multidrug-resistance protein; pleiotropic-drug-resistance protein; steroid-transporting ATPase
EC numbers: 3.6.3.44 (Transferred entry: 7.6.2.2)
Source identifiers: ModelSEED rxn18739
MetaNetX MNXR175042
